An enzyme class
Reactions measured:
- Palmitate + Protein <-> H2O + Palmitoyl-protein
- H2O + Myristoyl-CoA <-> Coenzyme A + Myristic acid
- H2O + Palmitoyl-CoA <-> Coenzyme A + Palmitate
- H2O + Oleoyl-CoA <-> Coenzyme A + Oleate
- H2O + Stearoyl-CoA <-> Coenzyme A + Stearate

EC 3.1.2.22, palmitoyl[protein] hydrolase (SABIO-RK enzyme)
Other names: palmitoyl[protein] hydrolase; palmitoyl-protein thioesterase; palmitoyl-(protein) hydrolase
Class: Hydrolases > Acting on ester bonds > Thiolester hydrolases